pentabromodiphenyl ether
Xenopus laevis, Comparative Toxicogenomics Database, MeSH C086401

Effects on cell and tissue processes:
- pentabromodiphenyl ether results in decreased metamorphosis, in Embryo, Nonmammalian (PMID 16455129)
